An enzyme

Reaction:
Hydrolysis of terminal non-reducing N-acetyl-D-galactosamine residues in N-acetyl-beta-D-galactosaminides

Name of this enzyme: beta-N-acetylgalactosaminidase
EC 3.2.1.53
Class: Hydrolases > Glycosylases > Glycosidases, i.e. enzymes that hydrolyse O- and S-glycosyl compounds
Systematic name: beta-N-acetyl-D-galactosaminide N-acetylgalactosaminohydrolase
Also called: N-acetyl-beta-galactosaminidase; N-acetyl-beta-D-galactosaminidase; beta-acetylgalactosaminidase; beta-D-N-acetylgalactosaminidase; N-acetylgalactosaminidase

History:
EC 3.2.1.53 created 1972

References:
Frohwein YZ and Gatt S. Isolation of beta-N-acetylhexosaminidase, beta-N-acetylglucosaminidase, and beta-N-acetylgalactosaminidase from calf brain. Biochemistry 6:2775-82 (1967) PMID:6055190
Hooghwinkel GJ et al. Electrophoretic separation of  -N-acetylhexosaminidases of human and bovine brain and liver and of Tay-Sachs brain tissue. Hoppe Seylers Z Physiol Chem 353:839-41 (1972) PMID:5069351
